aldh2.1 (ZFIN:ZDB-GENE-040426-1262)
Organism: Danio rerio
Type: Gene Ontology causal activity model

Annotated activities:
- aldh2.1 has 3-chloroallyl aldehyde dehydrogenase activity [direct assay: PMID 15703303]
- aldh2.1 acts causally upstream of or within aldehyde metabolic process [sequence similarity: PMID 15703303]
Other statements:
- aldh2.1 has no recorded location [no data found: GO_REF:0000015]